threonine degradation III (to methylglyoxal)

Organism: Mus musculus
Source: MouseCyc (gene list; steps from MetaCyc)

Reactions in order:
1. L-threonine + NAD+ => L-2-amino-3-oxobutanoate + NADH + H+ (EC 1.1.1.103; THREODEHYD-RXN)
2. L-2-amino-3-oxobutanoate + H+ => aminoacetone + CO2 (THREOSPON-RXN; spontaneous)
3. aminoacetone + H2O + dioxygen => methylglyoxal + ammonium + hydrogen peroxide (EC 1.4.3.21; AMACETOXID-RXN)

Genes (3): Tdh, Aoc3, Maob

Identifier: THRDLCTCAT-PWY
Pathway class: L-threonine Degradation
Part of: superpathway of L-threonine metabolism
Linked pathways: methylglyoxal -> methylglyoxal degradation I
Expected taxonomic range: Bacteria
